Pathway figure: Release of mitochondrial proteins and mtDNA initiates an inflammatory response in CICD
Paper: Mitochondria and Inflammation: Cell Death Heats Up. Esmee Vringer, et al. Front Cell Dev Biol. 2019;7:100. PMC6610339, F1
Candidate Homo sapiens genes, from OCR of the figure and alias matching: NLRP3, TLR9, CGAS, IRF3, BAX
Candidate Mus musculus genes, from OCR of the figure and alias matching: Nlrp3, Tlr9, Cgas, Tbk1, Irf3, ba, Bax

Caption: Release of mitochondrial proteins and mtDNA initiates an inflammatory response in CICD. Upon an apoptotic trigger, BAX and BAK form pores in the mitochondrial membrane to allow the release of mitochondrial proteins, such as cytochrome c and SMAC/DIABLO, and mtDNA. During CICD, the release of mitochondrial proteins activates the NF-κB pathway via a SMAC-like mechanism. In parallel, release of mtDNA may activate the NLRP3 inflammasome, TLR9 receptor and the cGAS-STING pathway. Activation of the latter will lead to nuclear translocation of IRF3 during CICD. Both NF-κB and IRF3 engage the transcription of various inflammatory cytokines, leading to immune cell activation.
